1-(2-cyano-3,12-dioxooleana-1,9-dien-28-oyl) imidazole
organism not stated, Comparative Toxicogenomics Database, MeSH C472829

1-(2-cyano-3,12-dioxooleana-1,9-dien-28-oyl) imidazole binds to protein:
- JAK1 (PMID 21361338)

Interactions in context:
- 1-(2-cyano-3,12-dioxooleana-1,9-dien-28-oyl) imidazole binds to and results in decreased activity of IKBKB protein (PMID 21361338)
